Relations of Homo sapiens MAPKAPK3 in Comparative Toxicogenomics Database, through Pathway Commons
Pathway Commons computed the links between genes from records about chemicals. Many just mean that two genes share a chemical or a treatment in the cited papers.

MAPKAPK3 controls expression of NGFR [PMID 18056468].
MAPKAPK3 is affected by 4,4'-sulfonyldiphenol [PMID 31601247]; Copper [PMID 30911355]; SB 203580 [PMID 12547826]; Vanadium [PMID 19000753]; acetylsalicylic acid [PMID 15928584]; acrolein [PMID 32699268]; acrylamide [PMID 32763439]; aflatoxin B1 [PMID 19770486, 22100608]; all-trans-retinoic acid [PMID 33167477]; alpha-pinene [PMID 32699268]; aristolochic acid A [PMID 33212167]; atazanavir sulfate [PMID 32152650]; benzo[a]pyrene [PMID 19770486, 32234424]; bisphenol A [PMID 25181051, 29275510, 30816183]; caffeine [PMID 35688186]; chelator [PMID 30911355]; chenodeoxycholic acid [PMID 32152650, 33819548]; cisplatin [PMID 25270620, 27392435]; cyclosporin A [PMID 19770486, 20106945, 32152650, 34681664]; deoxycholic acid [PMID 32152650, 33819548]; diazinon [PMID 22964155]; fulvestrant [PMID 31601247]; glycochenodeoxycholic acid [PMID 32152650, 33819548]; glycocholic acid [PMID 32152650, 33819548]; glycodeoxycholic acid [PMID 32152650, 33819548].
MAPKAPK3 is affected by methylmercury chloride [PMID 28001369]; nefazodone [PMID 32152650]; nickel atom [PMID 25583101]; nickel sulfate [PMID 18651567]; ozone [PMID 32699268]; paracetamol [PMID 21420995, 33387578, 33819548]; potassium dichromate [PMID 11678601]; sodium arsenite [PMID 12547826, 12760830, 37682722]; tartrazine [PMID 33819548]; temozolomide [PMID 31758290]; urethane [PMID 28818685]; valproic acid [PMID 19101580, 23179753, 25979313]; volatile organic compound [PMID 32699268]; zoledronic acid [PMID 24714768].